Biodegradation of Biodegradable Polymers in Mesophilic Aerobic Environments
Biodegradation of Biodegradable Polymers in Mesophilic Aerobic Environments. Anibal Bher, et al. Int J Mol Sci. 2022 Oct;23(20):12165. PMC9603655, F25

Tentative metabolism pathway for poly(urethane) (PU) derived from esters. PU is enzymatically hydrolyzed by extracellular enzyme, PU esterase to polyisocyanate and ethylene glycol. Ethylene glycol is oxidized to glycolaldehyde and subsequently to glycolic acid. Glycolic acid is converted to pyruvic acid via glycolysis. Pyruvate dehydrogenase catalyzes the conversion of pyruvic acid to acetyl-CoA, which is later metabolized through the tricarboxylic acid (TCA) cycle to produce energy, thereby releasing CO2 and water. Adapted from [].
